PCB 180 (part 3 of 17)
Mus musculus, Comparative Toxicogenomics Database, MeSH C410127

- [2,4,5,2',4',5'-hexachlorobiphenyl co-treated with PCB 180 co-treated with 2,4,5,2',5'-pentachlorobiphenyl] inhibits the reaction [Lipopolysaccharides results in increased expression of CCL2 mRNA] (PMID 26141388)
- [2,4,5,2',4',5'-hexachlorobiphenyl co-treated with PCB 180 co-treated with 2,4,5,2',5'-pentachlorobiphenyl] inhibits the reaction [Lipopolysaccharides results in increased secretion of CCL2 protein] (PMID 26141388)
- [2,4,5,2',4',5'-hexachlorobiphenyl co-treated with PCB 180] inhibits the reaction [Lipopolysaccharides results in increased expression of CCL2 mRNA] (PMID 26141388)
- [2,4,5,2',4',5'-hexachlorobiphenyl co-treated with PCB 180] inhibits the reaction [Lipopolysaccharides results in increased secretion of CCL2 protein] (PMID 26141388)
- [2,4,5,2',5'-pentachlorobiphenyl co-treated with PCB 180] inhibits the reaction [Lipopolysaccharides results in increased expression of CCL2 mRNA] (PMID 26141388)
- [2,4,5,2',5'-pentachlorobiphenyl co-treated with PCB 180] inhibits the reaction [Lipopolysaccharides results in increased secretion of CCL2 protein] (PMID 26141388)
- [2,4,4'-trichlorobiphenyl co-treated with 2,5,2',5'-tetrachlorobiphenyl co-treated with 2,4,5,2',5'-pentachlorobiphenyl co-treated with 2,2',3',4,4',5-hexachlorobiphenyl co-treated with 2,4,5,2',4',5'-hexachlorobiphenyl co-treated with PCB 180] results in increased expression of CCL28 mRNA (PMID 25510870)
- [2,4,4'-trichlorobiphenyl co-treated with 2,5,2',5'-tetrachlorobiphenyl co-treated with 2,4,5,2',5'-pentachlorobiphenyl co-treated with 2,2',3',4,4',5-hexachlorobiphenyl co-treated with 2,4,5,2',4',5'-hexachlorobiphenyl co-treated with PCB 180] results in increased expression of CCNA1 mRNA (PMID 25510870)
- [2,4,4'-trichlorobiphenyl co-treated with 2,5,2',5'-tetrachlorobiphenyl co-treated with 2,4,5,2',5'-pentachlorobiphenyl co-treated with 2,2',3',4,4',5-hexachlorobiphenyl co-treated with 2,4,5,2',4',5'-hexachlorobiphenyl co-treated with PCB 180] results in increased expression of CCNA2 mRNA (PMID 25510870)
- [2,4,4'-trichlorobiphenyl co-treated with 2,5,2',5'-tetrachlorobiphenyl co-treated with 2,4,5,2',5'-pentachlorobiphenyl co-treated with 2,2',3',4,4',5-hexachlorobiphenyl co-treated with 2,4,5,2',4',5'-hexachlorobiphenyl co-treated with PCB 180] results in increased expression of CCNB1 mRNA (PMID 25510870)
- [2,4,4'-trichlorobiphenyl co-treated with 2,5,2',5'-tetrachlorobiphenyl co-treated with 2,4,5,2',5'-pentachlorobiphenyl co-treated with 2,2',3',4,4',5-hexachlorobiphenyl co-treated with 2,4,5,2',4',5'-hexachlorobiphenyl co-treated with PCB 180] results in increased expression of CCNB2 mRNA (PMID 25510870)
- [2,4,4'-trichlorobiphenyl co-treated with 2,5,2',5'-tetrachlorobiphenyl co-treated with 2,4,5,2',5'-pentachlorobiphenyl co-treated with 2,2',3',4,4',5-hexachlorobiphenyl co-treated with 2,4,5,2',4',5'-hexachlorobiphenyl co-treated with PCB 180] results in increased expression of CCND2 mRNA (PMID 25510870)
- [2,4,4'-trichlorobiphenyl co-treated with 2,5,2',5'-tetrachlorobiphenyl co-treated with 2,4,5,2',5'-pentachlorobiphenyl co-treated with 2,2',3',4,4',5-hexachlorobiphenyl co-treated with 2,4,5,2',4',5'-hexachlorobiphenyl co-treated with PCB 180] results in increased expression of CCNE1 mRNA (PMID 25510870)
- [2,4,4'-trichlorobiphenyl co-treated with 2,5,2',5'-tetrachlorobiphenyl co-treated with 2,4,5,2',5'-pentachlorobiphenyl co-treated with 2,2',3',4,4',5-hexachlorobiphenyl co-treated with 2,4,5,2',4',5'-hexachlorobiphenyl co-treated with PCB 180] results in increased expression of CCNF mRNA (PMID 25510870)
- [2,4,5,2',4',5'-hexachlorobiphenyl co-treated with PCB 180 co-treated with 2,4,5,2',5'-pentachlorobiphenyl] inhibits the reaction [Lipopolysaccharides results in increased expression of CD14 mRNA] (PMID 26141388)
- [2,4,5,2',4',5'-hexachlorobiphenyl co-treated with PCB 180] inhibits the reaction [Lipopolysaccharides results in increased expression of CD14 mRNA] (PMID 26141388)
- [2,4,5,2',5'-pentachlorobiphenyl co-treated with PCB 180] inhibits the reaction [Lipopolysaccharides results in increased expression of CD14 mRNA] (PMID 26141388)
- PCB 180 inhibits the reaction [Lipopolysaccharides results in increased expression of CD14 mRNA] (PMID 26141388)
- [2,4,4'-trichlorobiphenyl co-treated with 2,5,2',5'-tetrachlorobiphenyl co-treated with 2,4,5,2',5'-pentachlorobiphenyl co-treated with 2,2',3',4,4',5-hexachlorobiphenyl co-treated with 2,4,5,2',4',5'-hexachlorobiphenyl co-treated with PCB 180] results in increased expression of CD1D1 mRNA (PMID 25510870)
- [2,4,4'-trichlorobiphenyl co-treated with 2,5,2',5'-tetrachlorobiphenyl co-treated with 2,4,5,2',5'-pentachlorobiphenyl co-treated with 2,2',3',4,4',5-hexachlorobiphenyl co-treated with 2,4,5,2',4',5'-hexachlorobiphenyl co-treated with PCB 180] results in increased expression of CD1D2 mRNA (PMID 25510870)
- [2,4,4'-trichlorobiphenyl co-treated with 2,5,2',5'-tetrachlorobiphenyl co-treated with 2,4,5,2',5'-pentachlorobiphenyl co-treated with 2,2',3',4,4',5-hexachlorobiphenyl co-treated with 2,4,5,2',4',5'-hexachlorobiphenyl co-treated with PCB 180] results in decreased expression of CD209C mRNA (PMID 25510870)
- [2,4,4'-trichlorobiphenyl co-treated with 2,5,2',5'-tetrachlorobiphenyl co-treated with 2,4,5,2',5'-pentachlorobiphenyl co-treated with 2,2',3',4,4',5-hexachlorobiphenyl co-treated with 2,4,5,2',4',5'-hexachlorobiphenyl co-treated with PCB 180] results in increased expression of CD276 mRNA (PMID 25510870)
- [2,4,4'-trichlorobiphenyl co-treated with 2,5,2',5'-tetrachlorobiphenyl co-treated with 2,4,5,2',5'-pentachlorobiphenyl co-treated with 2,2',3',4,4',5-hexachlorobiphenyl co-treated with 2,4,5,2',4',5'-hexachlorobiphenyl co-treated with PCB 180] results in increased expression of CD300LD mRNA (PMID 25510870)
- [2,4,4'-trichlorobiphenyl co-treated with 2,5,2',5'-tetrachlorobiphenyl co-treated with 2,4,5,2',5'-pentachlorobiphenyl co-treated with 2,2',3',4,4',5-hexachlorobiphenyl co-treated with 2,4,5,2',4',5'-hexachlorobiphenyl co-treated with PCB 180] results in decreased expression of CD320 mRNA (PMID 25510870)
- [2,4,4'-trichlorobiphenyl co-treated with 2,5,2',5'-tetrachlorobiphenyl co-treated with 2,4,5,2',5'-pentachlorobiphenyl co-treated with 2,2',3',4,4',5-hexachlorobiphenyl co-treated with 2,4,5,2',4',5'-hexachlorobiphenyl co-treated with PCB 180] results in increased expression of CD6 mRNA (PMID 25510870)
- [2,4,4'-trichlorobiphenyl co-treated with 2,5,2',5'-tetrachlorobiphenyl co-treated with 2,4,5,2',5'-pentachlorobiphenyl co-treated with 2,2',3',4,4',5-hexachlorobiphenyl co-treated with 2,4,5,2',4',5'-hexachlorobiphenyl co-treated with PCB 180] results in decreased expression of CD70 mRNA (PMID 25510870)
- [2,4,4'-trichlorobiphenyl co-treated with 2,5,2',5'-tetrachlorobiphenyl co-treated with 2,4,5,2',5'-pentachlorobiphenyl co-treated with 2,2',3',4,4',5-hexachlorobiphenyl co-treated with 2,4,5,2',4',5'-hexachlorobiphenyl co-treated with PCB 180] results in increased expression of CD80 mRNA (PMID 25510870)
- [2,4,4'-trichlorobiphenyl co-treated with 2,5,2',5'-tetrachlorobiphenyl co-treated with 2,4,5,2',5'-pentachlorobiphenyl co-treated with 2,2',3',4,4',5-hexachlorobiphenyl co-treated with 2,4,5,2',4',5'-hexachlorobiphenyl co-treated with PCB 180] results in decreased expression of CD8A mRNA (PMID 25510870)
- [2,4,4'-trichlorobiphenyl co-treated with 2,5,2',5'-tetrachlorobiphenyl co-treated with 2,4,5,2',5'-pentachlorobiphenyl co-treated with 2,2',3',4,4',5-hexachlorobiphenyl co-treated with 2,4,5,2',4',5'-hexachlorobiphenyl co-treated with PCB 180] results in increased expression of CD93 mRNA (PMID 25510870)
- [2,4,4'-trichlorobiphenyl co-treated with 2,5,2',5'-tetrachlorobiphenyl co-treated with 2,4,5,2',5'-pentachlorobiphenyl co-treated with 2,2',3',4,4',5-hexachlorobiphenyl co-treated with 2,4,5,2',4',5'-hexachlorobiphenyl co-treated with PCB 180] results in increased expression of CD96 mRNA (PMID 25510870)
- [2,4,4'-trichlorobiphenyl co-treated with 2,5,2',5'-tetrachlorobiphenyl co-treated with 2,4,5,2',5'-pentachlorobiphenyl co-treated with 2,2',3',4,4',5-hexachlorobiphenyl co-treated with 2,4,5,2',4',5'-hexachlorobiphenyl co-treated with PCB 180] results in increased expression of CDC20 mRNA (PMID 25510870)
- [2,4,4'-trichlorobiphenyl co-treated with 2,5,2',5'-tetrachlorobiphenyl co-treated with 2,4,5,2',5'-pentachlorobiphenyl co-treated with 2,2',3',4,4',5-hexachlorobiphenyl co-treated with 2,4,5,2',4',5'-hexachlorobiphenyl co-treated with PCB 180] results in increased expression of CDC25B mRNA (PMID 25510870)
- [2,4,4'-trichlorobiphenyl co-treated with 2,5,2',5'-tetrachlorobiphenyl co-treated with 2,4,5,2',5'-pentachlorobiphenyl co-treated with 2,2',3',4,4',5-hexachlorobiphenyl co-treated with 2,4,5,2',4',5'-hexachlorobiphenyl co-treated with PCB 180] results in increased expression of CDC25C mRNA (PMID 25510870)
- [2,4,4'-trichlorobiphenyl co-treated with 2,5,2',5'-tetrachlorobiphenyl co-treated with 2,4,5,2',5'-pentachlorobiphenyl co-treated with 2,2',3',4,4',5-hexachlorobiphenyl co-treated with 2,4,5,2',4',5'-hexachlorobiphenyl co-treated with PCB 180] results in decreased expression of CDC42BPA mRNA (PMID 25510870)
- [2,4,4'-trichlorobiphenyl co-treated with 2,5,2',5'-tetrachlorobiphenyl co-treated with 2,4,5,2',5'-pentachlorobiphenyl co-treated with 2,2',3',4,4',5-hexachlorobiphenyl co-treated with 2,4,5,2',4',5'-hexachlorobiphenyl co-treated with PCB 180] results in increased expression of CDC6 mRNA (PMID 25510870)
- [2,4,4'-trichlorobiphenyl co-treated with 2,5,2',5'-tetrachlorobiphenyl co-treated with 2,4,5,2',5'-pentachlorobiphenyl co-treated with 2,2',3',4,4',5-hexachlorobiphenyl co-treated with 2,4,5,2',4',5'-hexachlorobiphenyl co-treated with PCB 180] results in increased expression of CDCA2 mRNA (PMID 25510870)
- [2,4,4'-trichlorobiphenyl co-treated with 2,5,2',5'-tetrachlorobiphenyl co-treated with 2,4,5,2',5'-pentachlorobiphenyl co-treated with 2,2',3',4,4',5-hexachlorobiphenyl co-treated with 2,4,5,2',4',5'-hexachlorobiphenyl co-treated with PCB 180] results in increased expression of CDCA3 mRNA (PMID 25510870)
- [2,4,4'-trichlorobiphenyl co-treated with 2,5,2',5'-tetrachlorobiphenyl co-treated with 2,4,5,2',5'-pentachlorobiphenyl co-treated with 2,2',3',4,4',5-hexachlorobiphenyl co-treated with 2,4,5,2',4',5'-hexachlorobiphenyl co-treated with PCB 180] results in increased expression of CDCA5 mRNA (PMID 25510870)
- [2,4,4'-trichlorobiphenyl co-treated with 2,5,2',5'-tetrachlorobiphenyl co-treated with 2,4,5,2',5'-pentachlorobiphenyl co-treated with 2,2',3',4,4',5-hexachlorobiphenyl co-treated with 2,4,5,2',4',5'-hexachlorobiphenyl co-treated with PCB 180] results in increased expression of CDCA7L mRNA (PMID 25510870)
- [2,4,4'-trichlorobiphenyl co-treated with 2,5,2',5'-tetrachlorobiphenyl co-treated with 2,4,5,2',5'-pentachlorobiphenyl co-treated with 2,2',3',4,4',5-hexachlorobiphenyl co-treated with 2,4,5,2',4',5'-hexachlorobiphenyl co-treated with PCB 180] results in increased expression of CDCA8 mRNA (PMID 25510870)
- [2,4,4'-trichlorobiphenyl co-treated with 2,5,2',5'-tetrachlorobiphenyl co-treated with 2,4,5,2',5'-pentachlorobiphenyl co-treated with 2,2',3',4,4',5-hexachlorobiphenyl co-treated with 2,4,5,2',4',5'-hexachlorobiphenyl co-treated with PCB 180] results in decreased expression of CDH18 mRNA (PMID 25510870)
- [2,4,4'-trichlorobiphenyl co-treated with 2,5,2',5'-tetrachlorobiphenyl co-treated with 2,4,5,2',5'-pentachlorobiphenyl co-treated with 2,2',3',4,4',5-hexachlorobiphenyl co-treated with 2,4,5,2',4',5'-hexachlorobiphenyl co-treated with PCB 180] results in decreased expression of CDH22 mRNA (PMID 25510870)
- [2,4,4'-trichlorobiphenyl co-treated with 2,5,2',5'-tetrachlorobiphenyl co-treated with 2,4,5,2',5'-pentachlorobiphenyl co-treated with 2,2',3',4,4',5-hexachlorobiphenyl co-treated with 2,4,5,2',4',5'-hexachlorobiphenyl co-treated with PCB 180] results in decreased expression of CDH23 mRNA (PMID 25510870)
- [2,4,4'-trichlorobiphenyl co-treated with 2,5,2',5'-tetrachlorobiphenyl co-treated with 2,4,5,2',5'-pentachlorobiphenyl co-treated with 2,2',3',4,4',5-hexachlorobiphenyl co-treated with 2,4,5,2',4',5'-hexachlorobiphenyl co-treated with PCB 180] results in increased expression of CDH5 mRNA (PMID 25510870)
- [2,4,4'-trichlorobiphenyl co-treated with 2,5,2',5'-tetrachlorobiphenyl co-treated with 2,4,5,2',5'-pentachlorobiphenyl co-treated with 2,2',3',4,4',5-hexachlorobiphenyl co-treated with 2,4,5,2',4',5'-hexachlorobiphenyl co-treated with PCB 180] results in decreased expression of CDH7 mRNA (PMID 25510870)
- [2,4,4'-trichlorobiphenyl co-treated with 2,5,2',5'-tetrachlorobiphenyl co-treated with 2,4,5,2',5'-pentachlorobiphenyl co-treated with 2,2',3',4,4',5-hexachlorobiphenyl co-treated with 2,4,5,2',4',5'-hexachlorobiphenyl co-treated with PCB 180] results in decreased expression of CDH8 mRNA (PMID 25510870)
- [2,4,4'-trichlorobiphenyl co-treated with 2,5,2',5'-tetrachlorobiphenyl co-treated with 2,4,5,2',5'-pentachlorobiphenyl co-treated with 2,2',3',4,4',5-hexachlorobiphenyl co-treated with 2,4,5,2',4',5'-hexachlorobiphenyl co-treated with PCB 180] results in increased expression of CDK1 mRNA (PMID 25510870)
- [2,4,4'-trichlorobiphenyl co-treated with 2,5,2',5'-tetrachlorobiphenyl co-treated with 2,4,5,2',5'-pentachlorobiphenyl co-treated with 2,2',3',4,4',5-hexachlorobiphenyl co-treated with 2,4,5,2',4',5'-hexachlorobiphenyl co-treated with PCB 180] results in increased expression of CDK2 mRNA (PMID 25510870)
- [2,4,4'-trichlorobiphenyl co-treated with 2,5,2',5'-tetrachlorobiphenyl co-treated with 2,4,5,2',5'-pentachlorobiphenyl co-treated with 2,2',3',4,4',5-hexachlorobiphenyl co-treated with 2,4,5,2',4',5'-hexachlorobiphenyl co-treated with PCB 180] results in increased expression of CDK6 mRNA (PMID 25510870)
- [2,4,4'-trichlorobiphenyl co-treated with 2,5,2',5'-tetrachlorobiphenyl co-treated with 2,4,5,2',5'-pentachlorobiphenyl co-treated with 2,2',3',4,4',5-hexachlorobiphenyl co-treated with 2,4,5,2',4',5'-hexachlorobiphenyl co-treated with PCB 180] results in decreased expression of CDON mRNA (PMID 25510870)
- [2,4,4'-trichlorobiphenyl co-treated with 2,5,2',5'-tetrachlorobiphenyl co-treated with 2,4,5,2',5'-pentachlorobiphenyl co-treated with 2,2',3',4,4',5-hexachlorobiphenyl co-treated with 2,4,5,2',4',5'-hexachlorobiphenyl co-treated with PCB 180] results in increased expression of CDT1 mRNA (PMID 25510870)
- [2,4,4'-trichlorobiphenyl co-treated with 2,5,2',5'-tetrachlorobiphenyl co-treated with 2,4,5,2',5'-pentachlorobiphenyl co-treated with 2,2',3',4,4',5-hexachlorobiphenyl co-treated with 2,4,5,2',4',5'-hexachlorobiphenyl co-treated with PCB 180] results in decreased expression of CEACAM11 mRNA (PMID 25510870)
- [2,4,4'-trichlorobiphenyl co-treated with 2,5,2',5'-tetrachlorobiphenyl co-treated with 2,4,5,2',5'-pentachlorobiphenyl co-treated with 2,2',3',4,4',5-hexachlorobiphenyl co-treated with 2,4,5,2',4',5'-hexachlorobiphenyl co-treated with PCB 180] results in increased expression of CECR2 mRNA (PMID 25510870)
- [2,4,4'-trichlorobiphenyl co-treated with 2,5,2',5'-tetrachlorobiphenyl co-treated with 2,4,5,2',5'-pentachlorobiphenyl co-treated with 2,2',3',4,4',5-hexachlorobiphenyl co-treated with 2,4,5,2',4',5'-hexachlorobiphenyl co-treated with PCB 180] results in decreased expression of CELA1 mRNA (PMID 25510870)
- [2,4,4'-trichlorobiphenyl co-treated with 2,5,2',5'-tetrachlorobiphenyl co-treated with 2,4,5,2',5'-pentachlorobiphenyl co-treated with 2,2',3',4,4',5-hexachlorobiphenyl co-treated with 2,4,5,2',4',5'-hexachlorobiphenyl co-treated with PCB 180] results in increased expression of CELF1 mRNA (PMID 25510870)
- [2,4,4'-trichlorobiphenyl co-treated with 2,5,2',5'-tetrachlorobiphenyl co-treated with 2,4,5,2',5'-pentachlorobiphenyl co-treated with 2,2',3',4,4',5-hexachlorobiphenyl co-treated with 2,4,5,2',4',5'-hexachlorobiphenyl co-treated with PCB 180] results in increased expression of CELSR2 mRNA (PMID 25510870)
- [2,4,4'-trichlorobiphenyl co-treated with 2,5,2',5'-tetrachlorobiphenyl co-treated with 2,4,5,2',5'-pentachlorobiphenyl co-treated with 2,2',3',4,4',5-hexachlorobiphenyl co-treated with 2,4,5,2',4',5'-hexachlorobiphenyl co-treated with PCB 180] results in increased expression of CELSR3 mRNA (PMID 25510870)
- [2,4,4'-trichlorobiphenyl co-treated with 2,5,2',5'-tetrachlorobiphenyl co-treated with 2,4,5,2',5'-pentachlorobiphenyl co-treated with 2,2',3',4,4',5-hexachlorobiphenyl co-treated with 2,4,5,2',4',5'-hexachlorobiphenyl co-treated with PCB 180] results in increased expression of CEMIP mRNA (PMID 25510870)
- [2,4,4'-trichlorobiphenyl co-treated with 2,5,2',5'-tetrachlorobiphenyl co-treated with 2,4,5,2',5'-pentachlorobiphenyl co-treated with 2,2',3',4,4',5-hexachlorobiphenyl co-treated with 2,4,5,2',4',5'-hexachlorobiphenyl co-treated with PCB 180] results in increased expression of CENPE mRNA (PMID 25510870)
- [2,4,4'-trichlorobiphenyl co-treated with 2,5,2',5'-tetrachlorobiphenyl co-treated with 2,4,5,2',5'-pentachlorobiphenyl co-treated with 2,2',3',4,4',5-hexachlorobiphenyl co-treated with 2,4,5,2',4',5'-hexachlorobiphenyl co-treated with PCB 180] results in increased expression of CENPF mRNA (PMID 25510870)
- [2,4,4'-trichlorobiphenyl co-treated with 2,5,2',5'-tetrachlorobiphenyl co-treated with 2,4,5,2',5'-pentachlorobiphenyl co-treated with 2,2',3',4,4',5-hexachlorobiphenyl co-treated with 2,4,5,2',4',5'-hexachlorobiphenyl co-treated with PCB 180] results in increased expression of CENPH mRNA (PMID 25510870)
- [2,4,4'-trichlorobiphenyl co-treated with 2,5,2',5'-tetrachlorobiphenyl co-treated with 2,4,5,2',5'-pentachlorobiphenyl co-treated with 2,2',3',4,4',5-hexachlorobiphenyl co-treated with 2,4,5,2',4',5'-hexachlorobiphenyl co-treated with PCB 180] results in increased expression of CENPI mRNA (PMID 25510870)
- [2,4,4'-trichlorobiphenyl co-treated with 2,5,2',5'-tetrachlorobiphenyl co-treated with 2,4,5,2',5'-pentachlorobiphenyl co-treated with 2,2',3',4,4',5-hexachlorobiphenyl co-treated with 2,4,5,2',4',5'-hexachlorobiphenyl co-treated with PCB 180] results in increased expression of CENPK mRNA (PMID 25510870)
- [2,4,4'-trichlorobiphenyl co-treated with 2,5,2',5'-tetrachlorobiphenyl co-treated with 2,4,5,2',5'-pentachlorobiphenyl co-treated with 2,2',3',4,4',5-hexachlorobiphenyl co-treated with 2,4,5,2',4',5'-hexachlorobiphenyl co-treated with PCB 180] results in increased expression of CENPM mRNA (PMID 25510870)
- [2,4,4'-trichlorobiphenyl co-treated with 2,5,2',5'-tetrachlorobiphenyl co-treated with 2,4,5,2',5'-pentachlorobiphenyl co-treated with 2,2',3',4,4',5-hexachlorobiphenyl co-treated with 2,4,5,2',4',5'-hexachlorobiphenyl co-treated with PCB 180] results in increased expression of CENPN mRNA (PMID 25510870)
- [2,4,4'-trichlorobiphenyl co-treated with 2,5,2',5'-tetrachlorobiphenyl co-treated with 2,4,5,2',5'-pentachlorobiphenyl co-treated with 2,2',3',4,4',5-hexachlorobiphenyl co-treated with 2,4,5,2',4',5'-hexachlorobiphenyl co-treated with PCB 180] results in increased expression of CENPP mRNA (PMID 25510870)
- [2,4,4'-trichlorobiphenyl co-treated with 2,5,2',5'-tetrachlorobiphenyl co-treated with 2,4,5,2',5'-pentachlorobiphenyl co-treated with 2,2',3',4,4',5-hexachlorobiphenyl co-treated with 2,4,5,2',4',5'-hexachlorobiphenyl co-treated with PCB 180] results in decreased expression of CENPS mRNA (PMID 25510870)
- [2,4,4'-trichlorobiphenyl co-treated with 2,5,2',5'-tetrachlorobiphenyl co-treated with 2,4,5,2',5'-pentachlorobiphenyl co-treated with 2,2',3',4,4',5-hexachlorobiphenyl co-treated with 2,4,5,2',4',5'-hexachlorobiphenyl co-treated with PCB 180] results in increased expression of CENPU mRNA (PMID 25510870)
- [2,4,4'-trichlorobiphenyl co-treated with 2,5,2',5'-tetrachlorobiphenyl co-treated with 2,4,5,2',5'-pentachlorobiphenyl co-treated with 2,2',3',4,4',5-hexachlorobiphenyl co-treated with 2,4,5,2',4',5'-hexachlorobiphenyl co-treated with PCB 180] results in increased expression of CEP164 mRNA (PMID 25510870)
- [2,4,4'-trichlorobiphenyl co-treated with 2,5,2',5'-tetrachlorobiphenyl co-treated with 2,4,5,2',5'-pentachlorobiphenyl co-treated with 2,2',3',4,4',5-hexachlorobiphenyl co-treated with 2,4,5,2',4',5'-hexachlorobiphenyl co-treated with PCB 180] results in decreased expression of CEP295 mRNA (PMID 25510870)
- [2,4,4'-trichlorobiphenyl co-treated with 2,5,2',5'-tetrachlorobiphenyl co-treated with 2,4,5,2',5'-pentachlorobiphenyl co-treated with 2,2',3',4,4',5-hexachlorobiphenyl co-treated with 2,4,5,2',4',5'-hexachlorobiphenyl co-treated with PCB 180] results in increased expression of CEP55 mRNA (PMID 25510870)
- [2,4,4'-trichlorobiphenyl co-treated with 2,5,2',5'-tetrachlorobiphenyl co-treated with 2,4,5,2',5'-pentachlorobiphenyl co-treated with 2,2',3',4,4',5-hexachlorobiphenyl co-treated with 2,4,5,2',4',5'-hexachlorobiphenyl co-treated with PCB 180] results in decreased expression of CERS3 mRNA (PMID 25510870)
- [2,4,4'-trichlorobiphenyl co-treated with 2,5,2',5'-tetrachlorobiphenyl co-treated with 2,4,5,2',5'-pentachlorobiphenyl co-treated with 2,2',3',4,4',5-hexachlorobiphenyl co-treated with 2,4,5,2',4',5'-hexachlorobiphenyl co-treated with PCB 180] results in decreased expression of CES1E mRNA (PMID 25510870)
- [2,4,4'-trichlorobiphenyl co-treated with 2,5,2',5'-tetrachlorobiphenyl co-treated with 2,4,5,2',5'-pentachlorobiphenyl co-treated with 2,2',3',4,4',5-hexachlorobiphenyl co-treated with 2,4,5,2',4',5'-hexachlorobiphenyl co-treated with PCB 180] results in decreased expression of CFC1 mRNA (PMID 25510870)
- [2,4,4'-trichlorobiphenyl co-treated with 2,5,2',5'-tetrachlorobiphenyl co-treated with 2,4,5,2',5'-pentachlorobiphenyl co-treated with 2,2',3',4,4',5-hexachlorobiphenyl co-treated with 2,4,5,2',4',5'-hexachlorobiphenyl co-treated with PCB 180] results in increased expression of CHAF1A mRNA (PMID 25510870)
- [2,4,4'-trichlorobiphenyl co-treated with 2,5,2',5'-tetrachlorobiphenyl co-treated with 2,4,5,2',5'-pentachlorobiphenyl co-treated with 2,2',3',4,4',5-hexachlorobiphenyl co-treated with 2,4,5,2',4',5'-hexachlorobiphenyl co-treated with PCB 180] results in increased expression of CHAF1B mRNA (PMID 25510870)
- [2,4,4'-trichlorobiphenyl co-treated with 2,5,2',5'-tetrachlorobiphenyl co-treated with 2,4,5,2',5'-pentachlorobiphenyl co-treated with 2,2',3',4,4',5-hexachlorobiphenyl co-treated with 2,4,5,2',4',5'-hexachlorobiphenyl co-treated with PCB 180] results in decreased expression of CHN2 mRNA (PMID 25510870)
- [2,4,4'-trichlorobiphenyl co-treated with 2,5,2',5'-tetrachlorobiphenyl co-treated with 2,4,5,2',5'-pentachlorobiphenyl co-treated with 2,2',3',4,4',5-hexachlorobiphenyl co-treated with 2,4,5,2',4',5'-hexachlorobiphenyl co-treated with PCB 180] results in increased expression of CHRM1 mRNA (PMID 25510870)
- [2,4,4'-trichlorobiphenyl co-treated with 2,5,2',5'-tetrachlorobiphenyl co-treated with 2,4,5,2',5'-pentachlorobiphenyl co-treated with 2,2',3',4,4',5-hexachlorobiphenyl co-treated with 2,4,5,2',4',5'-hexachlorobiphenyl co-treated with PCB 180] results in decreased expression of CHRNA10 mRNA (PMID 25510870)
- [2,4,4'-trichlorobiphenyl co-treated with 2,5,2',5'-tetrachlorobiphenyl co-treated with 2,4,5,2',5'-pentachlorobiphenyl co-treated with 2,2',3',4,4',5-hexachlorobiphenyl co-treated with 2,4,5,2',4',5'-hexachlorobiphenyl co-treated with PCB 180] results in increased expression of CHRNA3 mRNA (PMID 25510870)
- [2,4,4'-trichlorobiphenyl co-treated with 2,5,2',5'-tetrachlorobiphenyl co-treated with 2,4,5,2',5'-pentachlorobiphenyl co-treated with 2,2',3',4,4',5-hexachlorobiphenyl co-treated with 2,4,5,2',4',5'-hexachlorobiphenyl co-treated with PCB 180] results in increased expression of CHST15 mRNA (PMID 25510870)
- [2,4,4'-trichlorobiphenyl co-treated with 2,5,2',5'-tetrachlorobiphenyl co-treated with 2,4,5,2',5'-pentachlorobiphenyl co-treated with 2,2',3',4,4',5-hexachlorobiphenyl co-treated with 2,4,5,2',4',5'-hexachlorobiphenyl co-treated with PCB 180] results in decreased expression of CHURC1 mRNA (PMID 25510870)
- [2,4,4'-trichlorobiphenyl co-treated with 2,5,2',5'-tetrachlorobiphenyl co-treated with 2,4,5,2',5'-pentachlorobiphenyl co-treated with 2,2',3',4,4',5-hexachlorobiphenyl co-treated with 2,4,5,2',4',5'-hexachlorobiphenyl co-treated with PCB 180] results in decreased expression of CILP mRNA (PMID 25510870)
- [2,4,4'-trichlorobiphenyl co-treated with 2,5,2',5'-tetrachlorobiphenyl co-treated with 2,4,5,2',5'-pentachlorobiphenyl co-treated with 2,2',3',4,4',5-hexachlorobiphenyl co-treated with 2,4,5,2',4',5'-hexachlorobiphenyl co-treated with PCB 180] results in increased expression of CISH mRNA (PMID 25510870)
- [2,4,4'-trichlorobiphenyl co-treated with 2,5,2',5'-tetrachlorobiphenyl co-treated with 2,4,5,2',5'-pentachlorobiphenyl co-treated with 2,2',3',4,4',5-hexachlorobiphenyl co-treated with 2,4,5,2',4',5'-hexachlorobiphenyl co-treated with PCB 180] results in increased expression of CKAP2 mRNA (PMID 25510870)
- [2,4,4'-trichlorobiphenyl co-treated with 2,5,2',5'-tetrachlorobiphenyl co-treated with 2,4,5,2',5'-pentachlorobiphenyl co-treated with 2,2',3',4,4',5-hexachlorobiphenyl co-treated with 2,4,5,2',4',5'-hexachlorobiphenyl co-treated with PCB 180] results in increased expression of CKAP2L mRNA (PMID 25510870)
- [2,4,4'-trichlorobiphenyl co-treated with 2,5,2',5'-tetrachlorobiphenyl co-treated with 2,4,5,2',5'-pentachlorobiphenyl co-treated with 2,2',3',4,4',5-hexachlorobiphenyl co-treated with 2,4,5,2',4',5'-hexachlorobiphenyl co-treated with PCB 180] results in increased expression of CKAP4 mRNA (PMID 25510870)
- [2,4,4'-trichlorobiphenyl co-treated with 2,5,2',5'-tetrachlorobiphenyl co-treated with 2,4,5,2',5'-pentachlorobiphenyl co-treated with 2,2',3',4,4',5-hexachlorobiphenyl co-treated with 2,4,5,2',4',5'-hexachlorobiphenyl co-treated with PCB 180] results in increased expression of CKLF mRNA (PMID 25510870)
- [2,4,4'-trichlorobiphenyl co-treated with 2,5,2',5'-tetrachlorobiphenyl co-treated with 2,4,5,2',5'-pentachlorobiphenyl co-treated with 2,2',3',4,4',5-hexachlorobiphenyl co-treated with 2,4,5,2',4',5'-hexachlorobiphenyl co-treated with PCB 180] results in increased expression of CKS2 mRNA (PMID 25510870)
- [2,4,4'-trichlorobiphenyl co-treated with 2,5,2',5'-tetrachlorobiphenyl co-treated with 2,4,5,2',5'-pentachlorobiphenyl co-treated with 2,2',3',4,4',5-hexachlorobiphenyl co-treated with 2,4,5,2',4',5'-hexachlorobiphenyl co-treated with PCB 180] results in decreased expression of CLDN2 mRNA (PMID 25510870)
- [2,4,4'-trichlorobiphenyl co-treated with 2,5,2',5'-tetrachlorobiphenyl co-treated with 2,4,5,2',5'-pentachlorobiphenyl co-treated with 2,2',3',4,4',5-hexachlorobiphenyl co-treated with 2,4,5,2',4',5'-hexachlorobiphenyl co-treated with PCB 180] results in decreased expression of CLDN4 mRNA (PMID 25510870)
- [2,4,4'-trichlorobiphenyl co-treated with 2,5,2',5'-tetrachlorobiphenyl co-treated with 2,4,5,2',5'-pentachlorobiphenyl co-treated with 2,2',3',4,4',5-hexachlorobiphenyl co-treated with 2,4,5,2',4',5'-hexachlorobiphenyl co-treated with PCB 180] results in increased expression of CLEC12B mRNA (PMID 25510870)
- [2,4,4'-trichlorobiphenyl co-treated with 2,5,2',5'-tetrachlorobiphenyl co-treated with 2,4,5,2',5'-pentachlorobiphenyl co-treated with 2,2',3',4,4',5-hexachlorobiphenyl co-treated with 2,4,5,2',4',5'-hexachlorobiphenyl co-treated with PCB 180] results in increased expression of CLEC5A mRNA (PMID 25510870)
- [2,4,4'-trichlorobiphenyl co-treated with 2,5,2',5'-tetrachlorobiphenyl co-treated with 2,4,5,2',5'-pentachlorobiphenyl co-treated with 2,2',3',4,4',5-hexachlorobiphenyl co-treated with 2,4,5,2',4',5'-hexachlorobiphenyl co-treated with PCB 180] results in increased expression of CLEC7A mRNA (PMID 25510870)
- [2,4,4'-trichlorobiphenyl co-treated with 2,5,2',5'-tetrachlorobiphenyl co-treated with 2,4,5,2',5'-pentachlorobiphenyl co-treated with 2,2',3',4,4',5-hexachlorobiphenyl co-treated with 2,4,5,2',4',5'-hexachlorobiphenyl co-treated with PCB 180] results in increased expression of CLHC1 mRNA (PMID 25510870)
- [2,4,4'-trichlorobiphenyl co-treated with 2,5,2',5'-tetrachlorobiphenyl co-treated with 2,4,5,2',5'-pentachlorobiphenyl co-treated with 2,2',3',4,4',5-hexachlorobiphenyl co-treated with 2,4,5,2',4',5'-hexachlorobiphenyl co-treated with PCB 180] results in increased expression of CLMP mRNA (PMID 25510870)
- [2,4,4'-trichlorobiphenyl co-treated with 2,5,2',5'-tetrachlorobiphenyl co-treated with 2,4,5,2',5'-pentachlorobiphenyl co-treated with 2,2',3',4,4',5-hexachlorobiphenyl co-treated with 2,4,5,2',4',5'-hexachlorobiphenyl co-treated with PCB 180] results in decreased expression of CLRN2 mRNA (PMID 25510870)
- [2,4,4'-trichlorobiphenyl co-treated with 2,5,2',5'-tetrachlorobiphenyl co-treated with 2,4,5,2',5'-pentachlorobiphenyl co-treated with 2,2',3',4,4',5-hexachlorobiphenyl co-treated with 2,4,5,2',4',5'-hexachlorobiphenyl co-treated with PCB 180] results in decreased expression of CLRN3 mRNA (PMID 25510870)
- [2,4,4'-trichlorobiphenyl co-treated with 2,5,2',5'-tetrachlorobiphenyl co-treated with 2,4,5,2',5'-pentachlorobiphenyl co-treated with 2,2',3',4,4',5-hexachlorobiphenyl co-treated with 2,4,5,2',4',5'-hexachlorobiphenyl co-treated with PCB 180] results in increased expression of CLSPN mRNA (PMID 25510870)
- [2,4,4'-trichlorobiphenyl co-treated with 2,5,2',5'-tetrachlorobiphenyl co-treated with 2,4,5,2',5'-pentachlorobiphenyl co-treated with 2,2',3',4,4',5-hexachlorobiphenyl co-treated with 2,4,5,2',4',5'-hexachlorobiphenyl co-treated with PCB 180] results in decreased expression of CMA1 mRNA (PMID 25510870)
- [2,4,4'-trichlorobiphenyl co-treated with 2,5,2',5'-tetrachlorobiphenyl co-treated with 2,4,5,2',5'-pentachlorobiphenyl co-treated with 2,2',3',4,4',5-hexachlorobiphenyl co-treated with 2,4,5,2',4',5'-hexachlorobiphenyl co-treated with PCB 180] results in decreased expression of CMPK2 mRNA (PMID 25510870)
